RHEA:69807: benzoyl-AMP + CoA = benzoyl-CoA + AMP + H(+)

Left side:
- benzoyl-AMP [benzoyl-AMP(1−)]: CHEBI:149705; formula C17H17N5O8P, charge -1; SMILES Nc1ncnc2c1ncn2[C@@H]1O[C@H](COP(=O)([O-])OC(=O)c2ccccc2)[C@@H](O)[C@H]1O
- CoA [coenzyme A(4−)]: CHEBI:57287; formula C21H32N7O16P3S, charge -4; SMILES CC(C)(COP(=O)([O-])OP(=O)([O-])OC[C@H]1O[C@@H](n2cnc3c(N)ncnc32)[C@H](O)[C@@H]1OP(=O)([O-])[O-])[C@@H](O)C(=O)NCCC(=O)NCCS
Right side:
- benzoyl-CoA [benzoyl-CoA(4−)]: CHEBI:57369; formula C28H36N7O17P3S, charge -4; SMILES CC(C)(COP(=O)([O-])OP(=O)([O-])OC[C@H]1O[C@@H](n2cnc3c(N)ncnc32)[C@H](O)[C@@H]1OP(=O)([O-])[O-])[C@@H](O)C(=O)NCCC(=O)NCCSC(=O)c1ccccc1
- AMP [adenosine 5'-monophosphate(2−)]: CHEBI:456215; formula C10H12N5O7P, charge -2; SMILES Nc1ncnc2c1ncn2[C@@H]1O[C@H](COP(=O)([O-])[O-])[C@@H](O)[C@H]1O
- H(+) [hydron]: CHEBI:15378; formula H, charge 1; SMILES [H+]
Reaction SMILES (left to right): NC1=NC=NC2=C1N=CN2[C@@H]1O[C@H](COP(=O)([O-])OC(=O)C2=CC=CC=C2)[C@@H](O)[C@H]1O.CC(C)(COP(=O)([O-])OP(=O)([O-])OC[C@H]1O[C@@H](N2C=NC3=C2N=CN=C3N)[C@H](O)[C@@H]1OP(=O)([O-])[O-])[C@@H](O)C(=O)NCCC(=O)NCCS>>CC(C)(COP(=O)([O-])OP(=O)([O-])OC[C@H]1O[C@@H](N2C=NC3=C2N=CN=C3N)[C@H](O)[C@@H]1OP(=O)([O-])[O-])[C@@H](O)C(=O)NCCC(=O)NCCSC(=O)C1=CC=CC=C1.NC1=NC=NC2=C1N=CN2[C@@H]1O[C@H](COP(=O)([O-])[O-])[C@@H](O)[C@H]1O.[H+]
Status: approved, chemically balanced.
Comment: RHEA:69807 part of RHEA:10132
Specific form of: an acyl-AMP + CoA = an acyl-CoA + AMP + H(+) (RHEA:56904)

Literature: PMID:34260306
